A drug group

Class:
- Neuropsychiatric agent

Name of this drug group: MAO inhibitor
KEGG drug group DG01568
Also called: Monoamine oxidase inhibitors

Members:
- Monoamine oxidase B inhibitor
- DG00864  Selegiline
- D03731  Selegiline (USAN/INN)  <US>
- D00785  Selegiline hydrochloride (JAN/USP)  <JP/US>
- DG00865  Rasagiline
- D08469  Rasagiline (USAN/INN)
- D02562  Rasagiline mesylate (USAN); Rasagiline mesilate (JAN)  <JP/US>
- D10829  Rasagiline tartrate
- DG01260  Safinamide
- D10158  Safinamide (USAN/INN)
- D10191  Safinamide mesylate (USAN); Safinamide mesilate (JAN)  <JP/US>
- DG01259  Lazabemide
- D04681  Lazabemide (USAN/INN)
- D01097  Lazabemide hydrochloride (JAN/USAN)
- D03733  Mofegiline hydrochloride (USAN)
- D05033  Milacemide hydrochloride (USAN)
- Non-selective monoamine oxidase inhibitor
- D02580  Isocarboxazid (INN)  <US>
- D07337  Nialamide (INN)
- DG00948  Phenelzine
- D08349  Phenelzine (BAN)
- D00505  Phenelzine sulfate (USP)  <US>
- DG00949  Tranylcypromine
- D08625  Tranylcypromine (INN)
- D00826  Tranylcypromine sulfate (USP)  <US>
- DG00950  Iproniazide
- D02579  Iproniazid (INN)
- D08085  Iproniazid phosphate
- D07338  Iproclozide (INN)
- DG00264  Pargyline
- D08453  Pargyline (INN)
- D02564  Pargyline hydrochloride (USAN)
- DG00642  Isoniazid
- D00346  Isoniazid (JP18/USP/INN)  <JP/US>
- D01501  Isoniazid calcium pyruvinate (JAN)
- D02002  Isoniazid sodium methanesulfonate hydrate (JAN)  <JP>
- D09773  Isoniazid glucuronate sodium (JAN)
- D01888  Safrazine hydrochloride (JAN)
- D03239  Ladostigil tartrate (USAN)
- D03409  Caroxazone (USAN/INN)
- D04092  Etryptamine acetate (USAN)
- Monoamine oxidase A inhibitor
- D02561  Moclobemide (USAN/INN)
- D02559  Toloxatone (INN)
- DG00954  Minaprine
- D05039  Minaprine (USAN/INN)
- D05040  Minaprine hydrochloride (USAN)
- DG01277  Pirlindole
- D08392  Pirlindole (INN)
- D08393  Pirlindole hydrochloride
- D02560  Brofaromine (INN)
- D02563  Befloxatone (INN)
- D02581  Cimoxatone (INN)
- D03248  Clorgiline (INN)
